Sodium Pertechnetate Tc 99m
Homo sapiens, Comparative Toxicogenomics Database, MeSH D013670

Interactions in context:
- dysidenin inhibits the reaction [SLC5A5 protein results in increased uptake of Sodium Pertechnetate Tc 99m] (PMID 12488351)
- perrhenate inhibits the reaction [SLC5A5 protein results in increased uptake of Sodium Pertechnetate Tc 99m] (PMID 12488351)
- SLC5A5 protein promotes the reaction [Doxorubicin results in increased uptake of Sodium Pertechnetate Tc 99m] (PMID 15671536)
- SLC5A5 protein results in increased uptake of Sodium Pertechnetate Tc 99m (PMID 12488351, 12602914, 15347726)
- sodium bromide inhibits the reaction [SLC5A5 protein results in increased uptake of Sodium Pertechnetate Tc 99m] (PMID 12488351)
- sodium chlorate inhibits the reaction [SLC5A5 protein results in increased uptake of Sodium Pertechnetate Tc 99m] (PMID 12488351)
- Sodium Iodide inhibits the reaction [SLC5A5 protein results in increased uptake of Sodium Pertechnetate Tc 99m] (PMID 12488351)
- sodium perchlorate inhibits the reaction [SLC5A5 protein results in increased uptake of Sodium Pertechnetate Tc 99m] (PMID 12488351)
- sodium thiocyanate inhibits the reaction [SLC5A5 protein results in increased uptake of Sodium Pertechnetate Tc 99m] (PMID 12488351)
